Fatty Acid Biosynthesis Initiation in Lactiplantibacillus plantarum
Subsystem of Ankrah2021 - Genome scale metabolic model of Drosophila gut microbe Lactobacillus plantarum (BioModels MODEL2002040006), a genome-scale metabolic model of Lactiplantibacillus plantarum. It holds 25 reactions and 15 genes.

1. Acetyl-CoA carboxylase, EC 6.4.1.2
   Acetyl-CoA + ATP + Bicarbonate → ADP + H+ + Malonyl-CoA + Phosphate  (cytoplasm)
   Genes: (LpDm1_0858 and LpDm1_2096) or (LpDm1_0861 and LpDm1_0860 and LpDm1_0859 and LpDm1_2123 and LpDm1_1646) or (LpDm1_2834 and LpDm1_2838) or (LpDm1_2096 and LpDm1_2836 and LpDm1_2835 and LpDm1_2123 and LpDm1_1646)

2. Malonyl CoAacyl carrier protein S malonyltransferase, EC 2.3.1.39
   Acyl-carrier Protein + Malonyl-CoA → Coenzyme A + Malonyl-[acyl-carrier protein]  (cytoplasm)
   Genes: LpDm1_2841

3. Butyryl acyl carrier proteinmalonyl acyl carrier proteinC acyltransferase decarboxylating, EC 2.3.1.41
   Butyryl-[acyl-carrier protein] + H+ + Malonyl-[acyl-carrier protein] → 3-Oxohexanoyl-[acyl-carrier protein] + Acyl-carrier Protein + CO2  (cytoplasm)
   Genes: LpDm1_2839

4. 3R 3 Hydroxyhexanoyl acyl carrier proteinNADP oxidoreductase, EC 1.1.1.100
   3-Oxohexanoyl-[acyl-carrier protein] + H+ + Nicotinamide adenine dinucleotide phosphate - reduced → (R)-3-Hydroxyhexanoyl-[acp] + Nicotinamide adenine dinucleotide phosphate  (cytoplasm)
   Genes: LpDm1_2840

5. Hexanoyl acyl carrier proteinmalonyl acyl carrier protein C acyltransferase, EC 2.3.1.41
   H+ + Hexanoyl-[acyl-carrier protein] + Malonyl-[acyl-carrier protein] → 3-Oxooctanoyl-[acyl-carrier protein] + Acyl-carrier Protein + CO2  (cytoplasm)
   Genes: LpDm1_2839

6. 3R 3 Hydroxyoctanoyl acyl carrier proteinNADP oxidoreductase, EC 1.1.1.100
   3-Oxooctanoyl-[acyl-carrier protein] + H+ + Nicotinamide adenine dinucleotide phosphate - reduced → (R)-3-Hydroxyoctanoyl-[acyl-carrier protein] + Nicotinamide adenine dinucleotide phosphate  (cytoplasm)
   Genes: LpDm1_2840

7. Octanoyl acyl carrier proteinmalonyl acyl carrier protein C acyltransferase decarboxylating, EC 2.3.1.41
   H+ + Malonyl-[acyl-carrier protein] + Octanoyl-[acyl-carrier protein] → 3-Oxodecanoyl-[acyl-carrier protein] + Acyl-carrier Protein + CO2  (cytoplasm)
   Genes: LpDm1_2839

8. 3R 3 Hydroxydecanoyl acyl carrier proteinNADP oxidoreductase, EC 1.1.1.100
   3-Oxodecanoyl-[acyl-carrier protein] + H+ + Nicotinamide adenine dinucleotide phosphate - reduced → (3R)-3-Hydroxydecanoyl-[acyl-carrier protein] + Nicotinamide adenine dinucleotide phosphate  (cytoplasm)
   Genes: LpDm1_2840

9. Decanoyl acyl carrier proteinmalonyl acyl carrier protein C acyltransferase, EC 2.3.1.41
   Decanoyl-[acyl-carrier protein] + H+ + Malonyl-[acyl-carrier protein] → 3-Oxododecanoyl-[acyl-carrier protein] + Acyl-carrier Protein + CO2  (cytoplasm)
   Genes: LpDm1_2839

10. 3R 3 Hydroxydodecanoyl acyl carrier proteinNADP oxidoreductase, EC 1.1.1.100
   3-Oxododecanoyl-[acyl-carrier protein] + H+ + Nicotinamide adenine dinucleotide phosphate - reduced → (R)-3-Hydroxydodecanoyl-[acyl-carrier protein] + Nicotinamide adenine dinucleotide phosphate  (cytoplasm)
   Genes: LpDm1_2840

11. Dodecanoyl acyl carrier proteinmalonyl acyl carrier protein C acyltransferase, EC 2.3.1.41
   Dodecanoyl-[acyl-carrier protein] + H+ + Malonyl-[acyl-carrier protein] → 3-Oxotetradecanoyl-[acyl-carrier protein] + Acyl-carrier Protein + CO2  (cytoplasm)
   Genes: LpDm1_2839

12. 3R 3 Hydroxytetradecanoyl acyl carrier proteinNADP oxidoreductase, EC 1.1.1.100
   3-Oxotetradecanoyl-[acyl-carrier protein] + H+ + Nicotinamide adenine dinucleotide phosphate - reduced → (3R)-3-Hydroxytetradecanoyl-[acyl-carrier protein] + Nicotinamide adenine dinucleotide phosphate  (cytoplasm)
   Genes: LpDm1_2840

13. Tetradecanoyl acyl carrier proteinmalonyl acyl carrier protein C acyltransferase, EC 2.3.1.41
   H+ + Malonyl-[acyl-carrier protein] + Tetradecanoyl-[acyl-carrier protein] → 3-Oxohexadecanoyl-[acp] + Acyl-carrier Protein + CO2  (cytoplasm)
   Genes: LpDm1_2839

14. 3R 3 Hydroxypalmitoyl acyl carrier proteinNADP oxidoreductase, EC 1.1.1.100
   3-Oxohexadecanoyl-[acp] + H+ + Nicotinamide adenine dinucleotide phosphate - reduced → (3R)-3-Hydroxypalmitoyl-[acyl-carrier protein] + Nicotinamide adenine dinucleotide phosphate  (cytoplasm)
   Genes: LpDm1_2840

15. Hexadecanoyl acyl carrier proteinmalonyl acyl carrier protein C acyltransferase, EC 2.3.1.41
   H+ + Hexadecanoyl-[acyl-carrier protein] + Malonyl-[acyl-carrier protein] → 3-Oxooctadecanoyl-[acp] + Acyl-carrier Protein + CO2  (cytoplasm)
   Genes: LpDm1_2839

16. 3R 3 Hydroxyoctadecanoyl acyl carrier proteinNADP oxidoreductase, EC 1.1.1.100
   3-Oxooctadecanoyl-[acp] + H+ + Nicotinamide adenine dinucleotide phosphate - reduced → (3R)-3-Hydroxyoctadecanoyl-[acyl-carrier protein + Nicotinamide adenine dinucleotide phosphate  (cytoplasm)
   Genes: LpDm1_2840

17. Butyryl acyl carrier proteinmalonyl CoA C acyltransferase, EC 1.3.1.10
   But-2-enoyl-[acyl-carrier protein] + H+ + Nicotinamide adenine dinucleotide - reduced → Butyryl-[acyl-carrier protein] + Nicotinamide adenine dinucleotide  (cytoplasm)
   Genes: LpDm1_2833

18. Dodecanoyl acyl carrier protein malonyl CoA C acyltransferase, EC 1.3.1.10
   trans-Dodec-2-enoyl-[acyl-carrier protein] + H+ + Nicotinamide adenine dinucleotide - reduced → Dodecanoyl-[acyl-carrier protein] + Nicotinamide adenine dinucleotide  (cytoplasm)
   Genes: LpDm1_2833

19. Decanoyl acyl carrier proteinmalonyl CoA C acyltransferase, EC 1.3.1.10
   trans-Dec-2-enoyl-[acyl-carrier protein] + H+ + Nicotinamide adenine dinucleotide - reduced → Decanoyl-[acyl-carrier protein] + Nicotinamide adenine dinucleotide  (cytoplasm)
   Genes: LpDm1_2833

20. 3R 3 Hydroxybutanoyl acyl carrier proteinNADP oxidoreductase, EC 1.1.1.100
   Acetoacetyl-[acyl-carrier protein] + H+ + Nicotinamide adenine dinucleotide phosphate - reduced → (3R)-3-Hydroxybutanoyl-[acyl-carrier protein] + Nicotinamide adenine dinucleotide phosphate  (cytoplasm)
   Genes: LpDm1_2840

21. Hexadecanoyl acyl carrier proteinmalonyl CoA C acyltransferase, EC 1.3.1.10
   trans-Hexadec-2-enoyl-[acyl-carrier protein] + H+ + Nicotinamide adenine dinucleotide - reduced → Hexadecanoyl-[acyl-carrier protein] + Nicotinamide adenine dinucleotide  (cytoplasm)
   Genes: LpDm1_2833

22. Hexanoyl acyl carrier proteinmalonyl CoA C acyltransferase, EC 1.3.1.10
   trans-Hex-2-enoyl-[acp] + H+ + Nicotinamide adenine dinucleotide - reduced → Hexanoyl-[acyl-carrier protein] + Nicotinamide adenine dinucleotide  (cytoplasm)
   Genes: LpDm1_2833

23. Octadecanoyl acyl carrier proteinmalonyl CoA C acyltransferase, EC 1.3.1.10
   trans-Octadec-2-enoyl-[acyl-carrier-protein] + H+ + Nicotinamide adenine dinucleotide - reduced → Nicotinamide adenine dinucleotide + Octadecanoyl-[acyl-carrier protein]  (cytoplasm)
   Genes: LpDm1_2833

24. Octanoyl acyl carrier proteinmalonyl CoA C acyltransferase, EC 1.3.1.10
   trans-Oct-2-enoyl-[acp] + H+ + Nicotinamide adenine dinucleotide - reduced → Nicotinamide adenine dinucleotide + Octanoyl-[acyl-carrier protein]  (cytoplasm)
   Genes: LpDm1_2833

25. Tetradecanoyl acyl carrier proteinmalonyl CoA C acyltransferase, EC 1.3.1.10
   trans-Tetradec-2-enoyl-[acyl-carrier protein] + H+ + Nicotinamide adenine dinucleotide - reduced → Nicotinamide adenine dinucleotide + Tetradecanoyl-[acyl-carrier protein]  (cytoplasm)
   Genes: LpDm1_2833